NcRNA_processing
Type: phenotype
Organism: Homo sapiens
Identifier: SIGNOR-PH95

Curated causal relations that act on it:
- DICER1/hAgo2/PRKRA (complex: PRKRA, AGO2, DICER1) up-regulates NcRNA_processing (phenotype) (indirect).
  Evidence (PMID 23661684; Homo sapiens): To test small RNA processing by such PACT-containing complexes, we tested the substrates described above for cleavage rates (pre-let-7a, pre-miR-34c and dsRNA W1) and product length specificity (pre-miR-200a and pre-miR-34c). The results of these experiments showed that Dicer–Ago2–TRBP and Dicer–Ago2–PACT produce the same miRNA products from pre-miR-200a and pre-miR-34c substrates as observed for Dicer–TRBP and Dicer–PACT, respectively (Figure 3A).
- Integrator complex (complex: INTS11, INTS3, INTS5, INTS8, INTS1, INTS12, INTS4, INTS14, INTS2, INTS9, INTS7, INTS13, INTS10, INTS6) up-regulates NcRNA_processing (phenotype) (indirect).
  Evidence (PMID 26220997; Homo sapiens): In vivo knockdown and rescue experiments confirmed that the 3′ end processing of HVS pre-miRNAs also depends on Integrator activity. Interaction between Integrator and HVS primary miRNA (pri-miRNA) substrates that contain only the miRNA 3′ box was confirmed by coimmunoprecipitation and an in situ proximity ligation assay (PLA)
- Microprocessor complex (complex: DGCR8, DROSHA) up-regulates NcRNA_processing (phenotype) (indirect).
  Evidence (PMID 24581491): Microprocessor minimally comprises the ribonuclease DROSHA and its double-stranded RNA-binding partner DGCR8 (Denli et al., 2004; Gregory et al., 2004). Microprocessor recognizes pri-miRNA through the stem-loop (Zeng et al., 2005) and the stem-loop-ssRNA junction (Han et al., 2006), and cleaves both the 5′ and 3′ flanking segments to generate pre-miRNA.
- RISC(DICER1/AGO2/TARBP2) (complex: TARBP2, AGO2, DICER1) up-regulates NcRNA_processing (phenotype) (indirect).
  Evidence (PMID 23661684; Homo sapiens)